# 11beta,17beta-dihydroxy-4-androsten-3-one:NAD+ 17-oxidoreductase
KEGG reaction R08945

Equation:
11beta,17beta-Dihydroxy-4-androsten-3-one + NAD+ <=> 11beta-Hydroxyandrost-4-ene-3,17-dione + NADH + H+

Compounds:
- NAD+ (C00003, C21H28N7O14P2)
- NADH (C00004, C21H29N7O14P2)
- H+ (C00080, H)
- 11beta-Hydroxyandrost-4-ene-3,17-dione (C05284, C19H26O3)
- 11beta,17beta-Dihydroxy-4-androsten-3-one (C18075, C19H28O3)

Substrate-product pairs:
- NAD+ / NADH (RC00001)
- 11beta-Hydroxyandrost-4-ene-3,17-dione / 11beta,17beta-Dihydroxy-4-androsten-3-one (RC00127)

Pathways:
- Steroid hormone biosynthesis (map00140)

Enzymes:
- 17beta-estradiol 17-dehydrogenase (EC 1.1.1.62)

Orthologs:
- 17beta-estradiol 17-dehydrogenase (HSD17B1, K00044): human HSD17B1
- 17beta-estradiol 17-dehydrogenase / very-long-chain 3-oxoacyl-CoA reductase (HSD17B12, KAR, K10251): human HSD17B12; budding yeast IFA38; Arabidopsis KCR2, KCR1
- 17beta-estradiol 17-dehydrogenase / 3alpha(17beta)-hydroxysteroid dehydrogenase (NAD+) (HSD17B2, K13368): human HSD17B2
- 17beta-estradiol 17-dehydrogenase / all-trans-retinol dehydrogenase (NAD+) / 3alpha(17beta)-hydroxysteroid dehydrogenase (NAD+) (HSD17B6, K13369): human HSD17B6
- 17beta-estradiol 17-dehydrogenase / 3alpha(17beta)-hydroxysteroid dehydrogenase (NAD+) / 3-oxoacyl-[acyl-carrier protein] reductase alpha subunit (HSD17B8, K13370): human HSD17B8
- 17beta-estradiol 17-dehydrogenase / 3beta-hydroxysteroid 3-dehydrogenase (HSD17B7, K13373): human HSD17B7

Comment:
- NADP+ (see R08980)
